Protein: Foxo4 (forkhead box O4)
Species: Mus musculus
Database: PhosphoSitePlus regulatory sites
Protein type: DNA-binding; Oncoprotein; Transcription factor
UniProt: Q9WVH3

Modified sites with a known effect (5):
- T32 phosphorylation: QSRPRSCtWPLPRPD | function: molecular association, regulation | process: transcription, altered | protein binding: 14-3-3 zeta (induced) | PMID 14690436
- K186 acetylation: MLNPDGGkGGKAPRR | domain Forkhead | process: transcription, inhibited | PMID 16012755
- K189 acetylation: PDGGKGGkAPRRRAA | process: transcription, inhibited | PMID 16012755
- S197 phosphorylation: APRRRAAsMDSSSKL | function: molecular association, regulation | process: transcription, altered | protein binding: 14-3-3 zeta (induced) | PMID 14690436
- K408 acetylation: GGMPSSSkLGTGVSL | process: transcription, inhibited | PMID 16012755
